EC 1.5.99.15: dihydromethanopterin reductase (acceptor)

Class: Oxidoreductases (EC 1.-.-.-) > Acting on the CH-NH group of donors (EC 1.5.-.-) > With other acceptors (EC 1.5.99.-)
Reaction catalysed:
- 5,6,7,8-tetrahydromethanopterin + A = 7,8-dihydromethanopterin + AH2
Rhea reactions: 5,6,7,8-tetrahydromethanopterin + A = 7,8-dihydromethanopterin + AH2 (RHEA:42804)
Comments:
- This archaeal enzyme catalyzes the last step in the biosynthesis of tetrahydromethanopterin, a cofactor used in methanogenesis.
- The enzyme is characterized from the archaea Methanosarcina mazei and Methanocaldococcus jannaschii. cf. EC 1.5.1.47.
Cofactors recorded on its proteins: [4Fe-4S] cluster (2)
Pathways recorded on its proteins:
- Cofactor biosynthesis; 5,6,7,8-tetrahydromethanopterin biosynthesis (2)

Swiss-Prot proteins (2 in 2 organisms):
- Methanocaldococcus jannaschii (strain ATCC 43067 / DSM 2661 / JAL-1 / JCM 10045 / NBRC 100440) (Methanococcus jannaschii): dmrX (Q57661)
- Methanosarcina mazei (strain ATCC BAA-159 / DSM 3647 / Goe1 / Go1 / JCM 11833 / OCM 88) (Methanosarcina frisia): dmrX (Q8PVV3)
